Source: MetaCyc pathway diagram

Processes:
1. O2 + dibenzothiophene + FMNH2 => dibenzothiophene-5-oxide + H+ + H2O + FMN
   catalysed by: DszC
2. O2 + FMNH2 + dibenzothiophene-5-oxide => H+ + dibenzothiophene-5,5-dioxide + FMN + H2O
   catalysed by: DszC
3. dibenzothiophene-5,5-dioxide + 2 FMNH2 + O2 => 2'-hydroxybiphenyl-2-sulfinate + 3 H+ + 2 FMN + H2O
   catalysed by: DszA
4. H2O + 2'-hydroxybiphenyl-2-sulfinate => 2-hydroxybiphenyl + H+ + sulfite
   catalysed by: DszB (inhibited by Zn2+, Cu2+)

Pathway name: dibenzothiophene desulfurization

Identifier: PWY-681
